# selegiline
Type: synthetic organic, approved drug

Targets:
- Monoamine oxidase A [MAOA] (inhibitor, inhibition; pKi 4.2; human; PMID 21377879)
- Monoamine oxidase B [MAOB] (inhibitor, inhibition; pKi 5.7-6.0; human; PMID 15974574, 21377879)